Organism: Homo sapiens
Source: miRTarBase
Content: experimentally tested microRNA to target interactions; genes are those of the organism named

Weak evidence from HITS-CLIP, PMID 19536157 (4):
- SETD7 (SET domain containing 7, histone lysine methyltransferase)
- SDAD1 (SDA1 domain containing 1)
- ZBTB37 (zinc finger and BTB domain containing 37)
- RYBP (RING1 and YY1 binding protein)

Weak evidence from HITS-CLIP, PMID 23313552 (5):
- ITGB8 (integrin subunit beta 8)
- PCGF5 (polycomb group ring finger 5)
- MKI67 (marker of proliferation Ki-67)
- AQP3 (aquaporin 3 (Gill blood group))
- SLC43A3 (solute carrier family 43 member 3)

Weak evidence from HITS-CLIP, PMID 23706177 (1):
- MTHFD1 (methylenetetrahydrofolate dehydrogenase, cyclohydrolase and formyltetrahydrofolate synthetase 1)

Weak evidence from HITS-CLIP, PMID 23824327 (7):
CTCFL CLDN16 LYRM2 PLEKHG7 PRKG2 KDM5A EBNA1BP2

Weak evidence from HITS-CLIP, PMID 24906430 (1):
SMIM15

Weak evidence from HITS-CLIP, PMID 27418678 (3):
MYO18A, AKAP11, ZNF395

Weak evidence from PAR-CLIP, PMID 20371350 (31):
BACH1, BBS10, BMI1, CBX3, CCDC80, CLDN12, COMMD3-BMI1, FOXK1, GRPEL2, HSP90AA1, KHSRP, KIAA1586, KIF3A, LEPROT, MAP2K1, MPZL1, MSANTD4, NHS, PLAGL2, PRRC1, RAB8B, RCC2, SLC67A2, TBC1D13, THRAP3,
TNIP2, VDAC2, YAP1, ZBTB43, ZNF724, ZWINT

Weak evidence from PAR-CLIP, PMID 21572407 (51):
ABHD5, ACSM2B, ANGPTL3, ATP5MC3, CHEK2, CRNKL1, DR1, ENPP5, ESYT1, FAM135A, FAM53C, FOXN2, G3BP1, GIMAP4, GPC4, GPR27, H2BC5, HMGN2, HOXA13, HPRT1, KATNAL1, KLF7, KLHL28, KLRC3, KPNA1,
LIPA, MAP2K4, METTL8, MKLN1, PARP15, PCMTD1, PDE12, PEX7, PRELID1, PTBP1, PTP4A1, RGPD4, RPL7L1, SH3BGRL, SIK1, SIX4, SLC35D4, SLC5A3, SPC25, SPCS3, SYNCRIP, UBE2D2, UBE2H, WBP4, XIAP,
XKR9

Weak evidence from PAR-CLIP, PMID 22012620 (16):
- ARL13B (ARF like GTPase 13B)
- CCNB1 (cyclin B1)
- CSE1L (chromosome segregation 1 like)
- EFNA5 (ephrin A5)
- ETNK1 (ethanolamine kinase 1)
- FRY (FRY microtubule binding protein)
- GDE1 (glycerophosphodiester phosphodiesterase 1)
- HMBOX1 (homeobox containing 1)
- IKZF5 (IKAROS family zinc finger 5)
- PAFAH1B2 (platelet activating factor acetylhydrolase 1b catalytic subunit 2)
- PANX1 (pannexin 1)
- RAB32 (RAB32, member RAS oncogene family)
- RBM4B (RNA binding motif protein 4B)
- SHISA9 (shisa family member 9)
- SLC9A4 (solute carrier family 9 member A4)
- TMEM41B (transmembrane protein 41B)

Weak evidence from PAR-CLIP, PMID 22100165 (17):
- PLET1 (placenta expressed transcript 1)
- FEM1C (fem-1 homolog C)
- PRPS1L1 (phosphoribosyl pyrophosphate synthetase 1 like 1)
- SAMD8 (sterile alpha motif domain containing 8)
- PTCHD1 (patched domain containing 1)
- ZDHHC21 (zDHHC palmitoyltransferase 21)
- VLDLR (very low density lipoprotein receptor)
- NECTIN3 (nectin cell adhesion molecule 3)
- ZNRF2 (zinc and ring finger 2)
- MCC (MCC regulator of Wnt signaling pathway)
- GTF2H5 (general transcription factor IIH subunit 5)
- MRPS5 (mitochondrial ribosomal protein S5)
- SEM1 (SEM1 26S proteasome subunit)
- NEK7 (NIMA related kinase 7)
- ZNF207 (zinc finger protein 207)
- TM6SF1 (transmembrane 6 superfamily member 1)
- ZNF562 (zinc finger protein 562)

Weak evidence from PAR-CLIP, PMID 22291592 (1):
ZBTB20

Weak evidence from PAR-CLIP, PMID 23446348 (16):
ZNF711 BRIX1 POLR1B NPM3 ANP32B RSBN1 DDIT4 ACTN4 TM9SF3 ZNF154 GRM5 CYP20A1 TRA2B MTHFD2 LRRC55 YOD1

Weak evidence from PAR-CLIP, PMID 23592263 (20):
AGO2, ALG9, ANKEF1, CEP120, DDB1, ERH, FAM3C, GTPBP2, IL6ST, IPMK, KIF2C, KLHL11, MDFIC, MTMR6, PEG10, PHB2, SMAD5, XRCC6, YWHAE, ZBTB38

Weak evidence from PAR-CLIP, PMID 24398324 (14):
CAPZA1, CDC50B, CDK4, CELSR3, CLIP1, INHBA, PTBP2, SMG1, SPPL2A, SPRYD4, SVOP, TRIM37, UBE2D1, USP53

Weak evidence from PAR-CLIP, PMID 26701625 (6):
- NACC2 (NACC family member 2)
- SDE2 (spliceosome associated SDE2)
- PKD1 (polycystin 1, transient receptor potential channel interacting)
- PPP1R18 (protein phosphatase 1 regulatory subunit 18)
- PTPN1 (protein tyrosine phosphatase non-receptor type 1)
- UHMK1 (U2AF homology motif kinase 1)

Weak evidence from PAR-CLIP, PMID 27292025 (6):
CD47, CDKL2, RBMS2, RDH11, TPRA1, ZMPSTE24

microRNA: hsa-miR-548ay-5p
